WWP2 (WW domain containing E3 ubiquitin protein ligase 2)
Signalling relations curated in SPIKE. Organism: Homo sapiens.

- Interacts with: PDLIM7 (IP) [PMID 16189514, 16713569]; CPSF6 (IP) [PMID 16189514, 16713569]; PDPK1 (IP) [PMID 16713569]; EWSR1 (IP) [PMID 16189514, 16713569]; SCNN1B (IP) [PMID 16713569]; MLYCD (IP) [PMID 16713569]; SCNN1G (IP) [PMID 16713569]; DIDO1 (IP) [PMID 16713569]; SCNN1A (IP) [PMID 16713569]; PAX6 (IP) [PMID 16713569]; ATN1 (IP) [PMID 16713569]; RNF11 (IP) [PMID 15231748, 16713569]; VASP (IP) [PMID 16189514, 16713569]; SF1 (IP) [PMID 16189514, 16713569]; WBP1 (IP) [PMID 16713569]; ARRDC2 (IP) [PMID 16713569]; USP7 (IP) [PMID 16713569]